Organism: Pseudomonas aeruginosa PAO1
Location: Cytoplasmic
General function: cellular amino acid metabolic process, arginine biosynthetic process
Specific function: NADH dehydrogenase (ubiquinone) activity, glutamate N-acetyltransferase activity

Reactions
L-glutamate + N-acetyl-L-ornithine => N-acetyl-L-glutamate + L-ornithine

Gene Ontology
Function: NADH dehydrogenase (ubiquinone) activity; glutamate N-acetyltransferase activity
Process: cellular amino acid metabolic process; arginine biosynthetic process

Protein: glutamate N-acetyltransferase ornithine transacetylase (argJ, PA4402)